Dias2019 - GSM model of S. pneumoniae R6 (BioModels BIOMD0000001090): Valine, leucine and isoleucine biosynthesis
Organism: Streptococcus pneumoniae R6
14 reactions and 8 genes.

1. (2R,3S)-3-Isopropylmalate+NAD+=>(2S)-2-Isopropyl-3-oxosuccinate+NADH+H+ (R04426_C3_cytop), EC 1.1.1.85
   (2R,3S)-3-Isopropylmalate + NAD+ -> NADH + (2S)-2-Isopropyl-3-oxosuccinate + H+  (cytoplasmic)
   Genes: leuB

2. (2S)-2-Isopropyl-3-oxosuccinate=>4-Methyl-2-oxopentanoate+CO2 (R01652_C3_cytop), EC 1.1.1.85
   (2S)-2-Isopropyl-3-oxosuccinate -> 4-Methyl-2-oxopentanoate + CO2  (cytoplasmic)
   Genes: leuB or spr1140

3. 4-Methyl-2-oxopentanoate+L-Glutamate=>L-Leucine+2-Oxoglutarate (R01090_C3_cytop), EC 2.6.1.42, 2.6.1.6
   4-Methyl-2-oxopentanoate + L-Glutamate -> 2-Oxoglutarate + L-Leucine  (cytoplasmic)
   Genes: ilvE

4. (R)-2,3-Dihydroxy-3-methylpentanoate+NADP+<=>(R)-3-Hydroxy-3-methyl-2-oxopentanoate+NADPH+H+ (R05068_C3_cytop), EC 1.1.1.86
   NADP+ + (R)-2,3-Dihydroxy-3-methylpentanoate <-> H+ + NADPH + (R)-3-Hydroxy-3-methyl-2-oxopentanoate  (cytoplasmic)
   Genes: ilvC

5. (S)-2-Aceto-2-hydroxybutanoate<=>(R)-3-Hydroxy-3-methyl-2-oxopentanoate (R05069_C3_cytop), EC 1.1.1.86, 5.4.99.3
   (S)-2-Aceto-2-hydroxybutanoate <-> (R)-3-Hydroxy-3-methyl-2-oxopentanoate  (cytoplasmic)
   Genes: ilvC

6. (R)-2,3-Dihydroxy-3-methylpentanoate=>(S)-3-Methyl-2-oxopentanoicacid+H2O (R05070_C3_cytop), EC 4.2.1.9
   (R)-2,3-Dihydroxy-3-methylpentanoate -> H2O + (S)-3-Methyl-2-oxopentanoic acid  (cytoplasmic)
   Genes: ilvD

7. (S)-3-Methyl-2-oxopentanoicacid+L-Glutamate=>L-Isoleucine+2-Oxoglutarate (R02199_C3_cytop), EC 2.6.1.42
   (S)-3-Methyl-2-oxopentanoic acid + L-Glutamate -> 2-Oxoglutarate + L-Isoleucine  (cytoplasmic)
   Genes: ilvE

8. L-Threonine=>2-Oxobutanoate+NH3 (R00996_C3_cytop), EC 4.3.1.19
   L-Threonine -> NH3 + 2-Oxobutanoate  (cytoplasmic)
   Genes: ilvA

9. Pyruvate+2-Oxobutanoate=>(S)-2-Aceto-2-hydroxybutanoate+CO2 (R08648_C3_cytop), EC 2.2.1.6
   Pyruvate + 2-Oxobutanoate -> (S)-2-Aceto-2-hydroxybutanoate + CO2  (cytoplasmic)
   Genes: ilvB and ilvH

10. 2Pyruvate=>(S)-2-Acetolactate+CO2 (R00226_C3_cytop), EC 2.2.1.6
   2 Pyruvate -> (S)-2-Acetolactate + CO2  (cytoplasmic)
   Genes: ilvB and ilvH

11. (S)-2-Acetolactate=>3-Hydroxy-3-methyl-2-oxobutanoicacid (R05071_C3_cytop), EC 1.1.1.86, 5.4.99.3
   (S)-2-Acetolactate -> 3-Hydroxy-3-methyl-2-oxobutanoic acid  (cytoplasmic)
   Genes: ilvC

12. 3-Hydroxy-3-methyl-2-oxobutanoicacid+NADPH+H+=>(R)-2,3-Dihydroxy-3-methylbutanoate+NADP+ (R04440_C3_cytop), EC 1.1.1.86
   3-Hydroxy-3-methyl-2-oxobutanoic acid + H+ + NADPH -> NADP+ + (R)-2,3-Dihydroxy-3-methylbutanoate  (cytoplasmic)
   Genes: ilvC

13. (R)-2,3-Dihydroxy-3-methylbutanoate=>3-Methyl-2-oxobutanoicacid+H2O (R04441_C3_cytop), EC 4.2.1.9
   (R)-2,3-Dihydroxy-3-methylbutanoate -> H2O + 3-Methyl-2-oxobutanoic acid  (cytoplasmic)
   Genes: ilvD

14. 3-Methyl-2-oxobutanoicacid+L-Glutamate=>L-Valine+2-Oxoglutarate (R01214_C3_cytop), EC 2.6.1.42, 2.6.1.6
   3-Methyl-2-oxobutanoic acid + L-Glutamate -> L-Valine + 2-Oxoglutarate  (cytoplasmic)
   Genes: ilvE